POLR1D (Homo sapiens): relations recorded in Comparative Toxicogenomics Database

POLR1D is affected by (-)-epigallocatechin 3-gallate [PMID 22079256]; 2-methylcholine [PMID 21179406]; Arsenic [PMID 25304211]; FR900359 [PMID 37730182]; Lactic Acid [PMID 30851411]; acrolein [PMID 32699268]; aflatoxin B1 [PMID 27153756]; alpha-pinene [PMID 32699268]; atrazine [PMID 22378314]; benzo[a]pyrene [PMID 27901495]; benzo[a]pyrene diol epoxide I [PMID 19150397]; butanal [PMID 26079696]; carbamazepine [PMID 25979313]; chloropicrin [PMID 26352163]; cobalt dichloride [PMID 19376846]; cyclosporin A [PMID 25562108]; diethylstilbestrol [PMID 36621641]; ketoconazole [PMID 36621641]; methyl methanesulfonate [PMID 23649840, 26011545]; methylmercury chloride [PMID 23179753, 27188386]; ozone [PMID 32699268]; paracetamol [PMID 21420995]; potassium chromate [PMID 22079256]; quercetin [PMID 21632981]; sunitinib [PMID 31533062].
POLR1D is affected by temozolomide [PMID 31758290]; valproic acid [PMID 29154799]; volatile organic compound [PMID 32699268].